Reaction: hydrogencarbonate [side 1] + prostaglandin G2 [side 2] + glutathione [side 1] = hydrogencarbonate [side 2] + prostaglandin G2 [side 1] + glutathione [side 2]
Mass and charge balanced. Transport between compartments.

The same reaction in each source database:
- BiGG: Reduced glutathione [extracellular] + Bicarbonate [extracellular] + Prostaglandin-g2 [cytosol] = Reduced glutathione [cytosol] + Bicarbonate [cytosol] + Prostaglandin-g2 [extracellular]

Names: Resistance-Nodulation-Cell Division (RND)
EC numbers: 2.A.60.1.2
Source identifiers: BiGG r2333
MetaNetX MNXR106230
